Regulon: BirA regulon
Species: Lactobacillus reuteri JCM 1112
Database: RegPrecise 3
Biological process: Biotin biosynthesis
Effector: Biotin
Regulator family: BirA
Regulator locus tag: LAR_0705
Regulog: BirA - Lactobacillaceae
Regulator type: Transcription factor
Regulation mode: repressor
Size: 2 genes in 1 operons
Method: comparative genomics reconstruction; positions are relative to the first gene's start codon

Regulated operons:
Operon bioY-birA
  Site: ATAGTAACC-(16)-GGTTACAAT at -71 (score 8.7)
  bioY (LAR_0704): Substrate-specific component BioY of biotin ECF transporter
  birA (LAR_0705): Biotin biosynthesis repressor; Biotin-protein ligase (EC 6.3.4.15)
